Vitamin B6 metabolism in Escherichia coli
Subsystem of Escherichia_coli_MG1655_HMOs (BioModels MODEL2405300001), a genome-scale metabolic model of Escherichia coli. It holds 12 reactions and 14 genes.
The model assigns no subsystems; reactions are grouped by the KEGG pathway of their KEGG reaction, so a group may be only a fragment of its pathway.

- D-Erythrose 4-phosphate + H2O + NAD+ <-> 4-Phospho-D-erythronate + 2 H+ + NADH in the cytosol. Erythrose 4-phosphate dehydrogenase (EC 1.2.1.72), encoded by NP_416293.1 or NP_417402.1. Rhea 12056, 12057; KEGG R01825; MetaNetX MNXR97842.
- 4-Phospho-D-erythronate + NAD+ <-> H+ + NADH + 2-Oxo-3-hydroxy-4-phosphobutanoate in the cytosol. Erythronate 4-phosphate (4per) dehydrogenase (EC 1.1.1.290), encoded by NP_416823.1. Rhea 18829, 18830; KEGG R04210; MetaNetX MNXR102495.
- L-Glutamate + 2-Oxo-3-hydroxy-4-phosphobutanoate <-> 2-Oxoglutarate + O-Phospho-4-hydroxy-L-threonine in the cytosol. O-Phospho-4-hydroxy-L-threonine:2-oxoglutarate aminotransferase (EC 2.6.1.52), encoded by NP_415427.1. Rhea 16573, 16574; KEGG R05085; MetaNetX MNXR102169.
- H2O + O-Phospho-4-hydroxy-L-threonine -> 4-Hydroxy-L-threonine + Phosphate in the cytosol. 4-Hydroxy-L-threonine synthase (EC 4.2.3.1), encoded by NP_414545.1. Rhea 30659, 30660; KEGG R05086; MetaNetX MNXR95024.
- ATP + Pyridoxamine -> ADP + H+ + Pyridoxamine 5'-phosphate in the cytosol. Pyridoxamine kinase (EC 2.7.1.35), encoded by NP_416913.1. Rhea 25104, 25105; KEGG R02493; MetaNetX MNXR103357.
- H2O + O2 + Pyridoxamine 5'-phosphate -> Hydrogen peroxide + Ammonium + Pyridoxal 5'-phosphate in the cytosol. Pyridoxamine 5'-phosphate oxidase (EC 1.4.3.5), encoded by NP_416155.1. Rhea 15817, 15818; KEGG R00277; MetaNetX MNXR103355.
- D-Alanine + Pyridoxal 5'-phosphate -> Pyridoxamine 5'-phosphate + Pyruvate in the cytosol. D-alanine transaminase, encoded by NP_415391.1 or NP_417046.1. Rhea 28562, 28563; KEGG R01147; MetaNetX MNXR95697.
- H2O + Pyridoxal 5'-phosphate -> Phosphate + Pyridoxal in the cytosol. Pyridoxal 5-phosphate phosphatase (EC 3.1.3.74), encoded by NP_414980.2 or NP_415201.1 or NP_415287.1 or YP_026267.1. Rhea 20533, 20534; KEGG R00173; MetaNetX MNXR103368.
- ATP + Pyridoxal -> ADP + H+ + Pyridoxal 5'-phosphate in the cytosol. Pyridoxal kinase (EC 2.7.1.35), encoded by NP_416153.1 or NP_416913.1. Rhea 10224, 10225; KEGG R00174; MetaNetX MNXR103361.
- O2 + Pyridoxine 5'-phosphate -> Hydrogen peroxide + Pyridoxal 5'-phosphate in the cytosol. Pyridoxine 5'-phosphate oxidase (EC 1.4.3.5), encoded by NP_416155.1. Rhea 15149, 15150; KEGG R00278; MetaNetX MNXR102438.
- H2O + Pyridoxine 5'-phosphate -> Phosphate + Pyridoxine in the cytosol. Pyridoxine 5-phosphate phosphatase (EC 3.1.3.74), encoded by NP_415287.1. Rhea 25112, 25113; KEGG R01911; MetaNetX MNXR102440.
- ATP + Pyridoxine -> ADP + H+ + Pyridoxine 5'-phosphate in the cytosol. Pyridoxine kinase (EC 2.7.1.35), encoded by NP_416913.1. Rhea 25108, 25109; KEGG R01909; MetaNetX MNXR103362.

Genes: NP_414545.1, NP_415391.1, NP_417046.1, NP_416293.1, NP_417402.1, NP_415427.1, NP_416155.1, NP_415287.1, NP_416823.1, NP_416913.1, NP_416153.1, NP_414980.2, NP_415201.1, YP_026267.1